hyperforin
organism not stated, Comparative Toxicogenomics Database, MeSH C001654

Hyperforin results in increased expression of:
- CYP3A4 (PMID 21561094)
